Pathway figure: DNA modification of MSCs in SONFH
Paper: Insight into Steroid-Induced ONFH: The Molecular Mechanism and Function of Epigenetic Modification in Mesenchymal Stem Cells. Chengxiong Huang, et al. Biomolecules. 2024 Jan;14(1). PMC10813482, F1
Text mining of the figure suggests these Homo sapiens genes: MSC, FZD1, ABCB1, RUNX2

Caption: DNA modification of MSCs in SONFH. Under the action of DNA methyltransferases (DNMTs), S-adenosylmethionine (SAM) is used as a methyl donor to enhance gene methylation modification. Hypermethylation is considered to be an epigenetic marker of gene “silence”. During the progression of SONFH, the expression of Frizzled1 in mesenchymal cells is inhibited and Wnt/β-Catenin signaling pathway is upregulated and ABCB1 is downregulated. However, ten-eleven translocation (TET, DNA dioxidase) can gradually oxidize 5 mC (methylation of 5-methylcytosine) to 5 hmC (5-hydroxymethylcytosine). These advanced oxidation products cannot be recognized by DNMT1, thus hindering the maintenance of methylation patterns during DNA replication and indirectly promoting DNA demethylation. DNA demethylation in MSCs leads to inactivation of PI3K/AKT signaling pathway and promotes SONFH process
